Possible Homo sapiens genes, matched automatically to the figure's text: GSK3B, CTNNB1, STAT3, TWIST1, HIF1A

Caption: EMT related pathways that can activate the expression of different TFs. Once TGFBR is activated, SMAD1 and 2 are phosphorylated inducing the transcription of SNAI1 gene. SNAI1 could also be activated, together with SLUG gene, via RAS/MAPK pathways triggered by different ligands (i.e., FGF, EGF). Wnt signaling leads to β-catenin accumulation into the nucleus followed by TWIST1 transcription, which is also regulated by Notch pathway via STAT3, as well as SLUG. Finally, hypoxia contributes to TWIST1 transcription. Created with Available online: https://biorender.com/ (accessed on 14 October 2021).
Paper: Epithelial to Mesenchymal Transition: A Challenging Playground for Translational Research. Current Models and Focus on TWIST1 Relevance and Gastrointestinal Cancers. Luana Greco, et al. Int J Mol Sci. 2021 Nov;22(21):11469. PMC8584071, F3
Pathway figure: Epithelial to Mesenchymal Transition: A Challenging Playground for Translational Research. Current Models and Focus on TWIST1 Relevance and Gastrointestinal Cancers
